Temefos
Anopheles gambiae, Comparative Toxicogenomics Database, MeSH D000002

Interactions in context:
- ACE1 gene mutant form results in decreased susceptibility to Temefos (PMID 17915512)
